One subsystem of iE2348C_1286, a genome-scale metabolic model of Escherichia coli O127:H6 str. E2348/69: 131 reactions and 47 genes.

1. Fatty-acid-CoA ligase (hexanoate transport via vectoral Co-A coupling)
   ATP [cytosol] + CoA [cytosol] + H+ [periplasm] + Hexanoate (n-C6:0) [periplasm] -> AMP [cytosol] + H+ [cytosol] + Hexanoyl-CoA (n-C6:0CoA) [cytosol] + Diphosphate [cytosol]
   Genes: E2348C_RS10300 or E2348C_RS09550
   MetaNetX MNXR99204

2. Fatty-acid-CoA thioesterase (hexanoate)
   H2O + Hexanoyl-CoA (n-C6:0CoA) -> CoA + H+ + Hexanoate (n-C6:0)  (cytosol)
   Genes: E2348C_RS02030
   MetaNetX MNXR99139

3. Fatty-acid-CoA ligase (octanoate transport via vectoral Co-A coupling)
   ATP [cytosol] + CoA [cytosol] + H+ [periplasm] + Octanoate (n-C8:0) [periplasm] -> AMP [cytosol] + H+ [cytosol] + Octanoyl-CoA (n-C8:0CoA) [cytosol] + Diphosphate [cytosol]
   Genes: E2348C_RS10300 or E2348C_RS09550
   Rhea 51824, 51825; MetaNetX MNXR99206

4. Fatty-acid-CoA thioesterase (octanoate)
   H2O + Octanoyl-CoA (n-C8:0CoA) -> CoA + H+ + Octanoate (n-C8:0)  (cytosol)
   Genes: E2348C_RS02030
   Rhea 30143, 30144; MetaNetX MNXR99140

5. Acyl-[acyl-carrier-protein] synthetase  (n-C8:0), EC 6.2.1.
   Acyl carrier protein + ATP + Octanoate (n-C8:0) -> AMP + Octanoyl-ACP (n-C8:0ACP) + Diphosphate  (cytosol)
   Genes: E2348C_RS16665 and E2348C_RS06325
   MetaNetX MNXR95148

6. 3-oxoacyl-[acyl-carrier-protein] synthase (n-C10:0), EC 2.3.1.86
   H+ + Malonyl-[acyl-carrier protein] + Octanoyl-ACP (n-C8:0ACP) -> 3-Oxodecanoyl-[acyl-carrier protein] + Acyl carrier protein + CO2  (cytosol)
   Genes: E2348C_RS13190 or E2348C_RS06330
   MetaNetX MNXR94954

7. 3-oxoacyl-[acyl-carrier-protein] reductase (n-C10:0), EC 2.3.1.86, 2.3.1.-, 2.3.1.85, 1.1.1.100
   3-Oxodecanoyl-[acyl-carrier protein] + H+ + NADPH <-> (R)-3-Hydroxydecanoyl-[acyl-carrier protein] + NADP+  (cytosol)
   Genes: fabG [E2348C_RS06320]
   KEGG R04534; MetaNetX MNXR94941

8. 3-hydroxyacyl-[acyl-carrier-protein] dehydratase (n-C10:0), EC 2.3.1.85, 4.2.1.58, 4.2.1.60, 2.3.1.86, 4.2.1.61, 4.2.1.59, 2.3.1.-
   (R)-3-Hydroxydecanoyl-[acyl-carrier protein] -> H2O + Trans-Dec-2-enoyl-[acyl-carrier protein]  (cytosol)
   Genes: E2348C_RS04990 or E2348C_RS00955
   KEGG R04535; MetaNetX MNXR94876

9. Enoyl-[acyl-carrier-protein] reductase (NADH) (n-C10:0), EC 2.3.1.-
   H+ + NADH + Trans-Dec-2-enoyl-[acyl-carrier protein] -> Decanoyl-ACP (n-C10:0ACP) + NAD+  (cytosol)
   Genes: E2348C_RS07885
   MetaNetX MNXR97845

10. 3-oxoacyl-[acyl-carrier-protein] synthase (n-C12:0), EC 2.3.1.86
   Decanoyl-ACP (n-C10:0ACP) + H+ + Malonyl-[acyl-carrier protein] -> 3-Oxododecanoyl-[acyl-carrier protein] + Acyl carrier protein + CO2  (cytosol)
   Genes: E2348C_RS06330 or E2348C_RS13190
   MetaNetX MNXR94955

11. 3-oxoacyl-[acyl-carrier-protein] reductase (n-C12:0), EC 2.3.1.86, 2.3.1.-, 2.3.1.85, 1.1.1.100
   3-Oxododecanoyl-[acyl-carrier protein] + H+ + NADPH <-> (R)-3-Hydroxydodecanoyl-[acyl-carrier protein] + NADP+  (cytosol)
   Genes: fabG [E2348C_RS06320]
   KEGG R04964; MetaNetX MNXR94942

12. 3-hydroxyacyl-[acyl-carrier-protein] dehydratase (n-C12:0), EC 2.3.1.85, 4.2.1.58, 4.2.1.60, 2.3.1.86, 4.2.1.61, 4.2.1.59, 2.3.1.-
   (R)-3-Hydroxydodecanoyl-[acyl-carrier protein] -> H2O + Trans-Dodec-2-enoyl-[acyl-carrier protein]  (cytosol)
   Genes: E2348C_RS00955 or E2348C_RS04990
   KEGG R04965; MetaNetX MNXR94877

13. Enoyl-[acyl-carrier-protein] reductase (NADH) (n-C12:0), EC 2.3.1.-
   H+ + NADH + Trans-Dodec-2-enoyl-[acyl-carrier protein] -> Dodecanoyl-ACP (n-C12:0ACP) + NAD+  (cytosol)
   Genes: E2348C_RS07885
   MetaNetX MNXR97847

14. 3-oxoacyl-[acyl-carrier-protein] synthase (n-C14:0), EC 2.3.1.86
   Dodecanoyl-ACP (n-C12:0ACP) + H+ + Malonyl-[acyl-carrier protein] -> 3-Oxotetradecanoyl-[acyl-carrier protein] + Acyl carrier protein + CO2  (cytosol)
   Genes: E2348C_RS13190 or E2348C_RS06330
   MetaNetX MNXR94957

15. 3-oxoacyl-[acyl-carrier-protein] reductase (n-C14:0), EC 2.3.1.86, 2.3.1.-, 2.3.1.85, 1.1.1.100
   3-Oxotetradecanoyl-[acyl-carrier protein] + H+ + NADPH <-> (R)-3-Hydroxytetradecanoyl-[acyl-carrier protein] + NADP+  (cytosol)
   Genes: fabG [E2348C_RS06320]
   KEGG R04566; MetaNetX MNXR94944

16. 3-hydroxyacyl-[acyl-carrier-protein] dehydratase (n-C14:0), EC 2.3.1.85, 2.3.1.86, 4.2.1.61, 4.2.1.59, 2.3.1.-
   (R)-3-Hydroxytetradecanoyl-[acyl-carrier protein] -> H2O + Trans-Tetradec-2-enoyl-[acyl-carrier protein]  (cytosol)
   Genes: E2348C_RS04990 or E2348C_RS00955
   KEGG R04568; MetaNetX MNXR94879

17. Enoyl-[acyl-carrier-protein] reductase (NADH) (n-C14:0), EC 2.3.1.-
   H+ + NADH + Trans-Tetradec-2-enoyl-[acyl-carrier protein] -> Myristoyl-ACP (n-C14:0ACP) + NAD+  (cytosol)
   Genes: E2348C_RS07885
   MetaNetX MNXR97851

18. 3-oxoacyl-[acyl-carrier-protein] synthase (n-C16:0), EC 2.3.1.86
   H+ + Malonyl-[acyl-carrier protein] + Myristoyl-ACP (n-C14:0ACP) -> 3-Oxohexadecanoyl-[acyl-carrier protein] + Acyl carrier protein + CO2  (cytosol)
   Genes: E2348C_RS13190 or E2348C_RS06330
   MetaNetX MNXR94959

19. 3-oxoacyl-[acyl-carrier-protein] reductase (n-C16:0), EC 2.3.1.86, 2.3.1.-, 2.3.1.85, 1.1.1.100
   3-Oxohexadecanoyl-[acyl-carrier protein] + H+ + NADPH <-> R-3-hydroxypalmitoyl-[acyl-carrier protein] + NADP+  (cytosol)
   Genes: fabG [E2348C_RS06320]
   KEGG R04543; MetaNetX MNXR94946

20. 3-hydroxyacyl-[acyl-carrier-protein] dehydratase (n-C16:0), EC 2.3.1.85, 2.3.1.86, 4.2.1.61, 4.2.1.59, 2.3.1.-
   R-3-hydroxypalmitoyl-[acyl-carrier protein] -> H2O + Trans-Hexadec-2-enoyl-[acyl-carrier protein]  (cytosol)
   Genes: E2348C_RS04990 or E2348C_RS00955
   KEGG R04544; MetaNetX MNXR94881

21. Enoyl-[acyl-carrier-protein] reductase (NADH) (n-C16:0), EC 1.3.1.9
   H+ + NADH + Trans-Hexadec-2-enoyl-[acyl-carrier protein] -> NAD+ + Palmitoyl-ACP (n-C16:0ACP)  (cytosol)
   Genes: E2348C_RS07885
   MetaNetX MNXR97855

22. 3-oxoacyl-[acyl-carrier-protein] synthase (n-C18:0), EC 2.3.1.41
   H+ + Malonyl-[acyl-carrier protein] + Palmitoyl-ACP (n-C16:0ACP) -> 3-Oxooctadecanoyl-[acyl-carrier protein] + Acyl carrier protein + CO2  (cytosol)
   Genes: E2348C_RS06330 or E2348C_RS13190
   MetaNetX MNXR94961

23. 3-oxoacyl-[acyl-carrier-protein] reductase (n-C18:0), EC 1.1.1.100
   3-Oxooctadecanoyl-[acyl-carrier protein] + H+ + NADPH <-> (R)-3-Hydroxyoctadecanoyl-[acyl-carrier protein] + NADP+  (cytosol)
   Genes: fabG [E2348C_RS06320]
   MetaNetX MNXR94948

24. 3-hydroxyacyl-[acyl-carrier-protein] dehydratase (n-C18:0), EC 4.2.1.61, 4.2.1.-, 2.3.1.-
   (R)-3-Hydroxyoctadecanoyl-[acyl-carrier protein] -> H2O + Trans-octadec-2-enoyl-[acyl-carrier protein]  (cytosol)
   Genes: E2348C_RS04990 or E2348C_RS00955
   KEGG R07764; MetaNetX MNXR94883

25. Enoyl-[acyl-carrier-protein] reductase (NADH) (n-C18:0), EC 1.3.1.9
   H+ + NADH + Trans-octadec-2-enoyl-[acyl-carrier protein] -> NAD+ + Octadecanoyl-ACP (n-C18:0ACP)  (cytosol)
   Genes: E2348C_RS07885
   MetaNetX MNXR97859

26. Enoyl-[acyl-carrier-protein] reductase (NADPH) (n-C18:0), EC 1.3.1.10
   H+ + NADPH + Trans-octadec-2-enoyl-[acyl-carrier protein] -> NADP+ + Octadecanoyl-ACP (n-C18:0ACP)  (cytosol)
   Genes: E2348C_RS07885
   MetaNetX MNXR97860

27. Acyl-[acyl-carrier-protein] synthetase (n-C14:0), EC 6.2.1.20
   Acyl carrier protein + ATP + Tetradecanoate (n-C14:0) -> AMP + Myristoyl-ACP (n-C14:0ACP) + Diphosphate  (cytosol)
   Genes: E2348C_RS16665 and E2348C_RS06325
   MetaNetX MNXR95138

28. Fatty-acyl-ACP hydrolase, EC 3.1.2.14
   H2O + Myristoyl-ACP (n-C14:0ACP) -> Acyl carrier protein + H+ + Tetradecanoate (n-C14:0)  (cytosol)
   Genes: E2348C_RS01785
   MetaNetX MNXR99089

29. Acyl-[acyl-carrier-protein] synthetase  (n-C14:1), EC 6.2.1.20
   Acyl carrier protein + ATP + Tetradecenoate (n-C14:1) -> AMP + Diphosphate + Cis-tetradec-7-enoyl-[acyl-carrier protein] (n-C14:1)  (cytosol)
   Genes: E2348C_RS16665 and E2348C_RS06325
   MetaNetX MNXR95141

30. 3-oxoacyl-[acyl-carrier-protein] synthase (n-C16:1), EC 2.3.1.41
   H+ + Malonyl-[acyl-carrier protein] + Cis-tetradec-7-enoyl-[acyl-carrier protein] (n-C14:1) -> 3-oxo-cis-palm-9-eoyl-[acyl-carrier protein] + Acyl carrier protein + CO2  (cytosol)
   Genes: E2348C_RS13190
   MetaNetX MNXR94960

31. 3-oxoacyl-[acyl-carrier-protein] reductase (n-C16:1), EC 1.1.1.100
   3-oxo-cis-palm-9-eoyl-[acyl-carrier protein] + H+ + NADPH -> (R)-3-hydroxy-cis-palm-9-eoyl-[acyl-carrier protein] + NADP+  (cytosol)
   Genes: fabG [E2348C_RS06320]
   MetaNetX MNXR94947

32. 3-hydroxyacyl-[acyl-carrier-protein] dehydratase (n-C16:1), EC 4.2.1.61
   (R)-3-hydroxy-cis-palm-9-eoyl-[acyl-carrier protein] -> H2O + Trans-3-cis-9-palmitoleoyl-[acyl-carrier protein]  (cytosol)
   Genes: E2348C_RS00955 or E2348C_RS04990
   MetaNetX MNXR94882

33. Enoyl-[acyl-carrier-protein] reductase (NADH) (n-C16:1), EC 1.3.1.9
   H+ + NADH + Trans-3-cis-9-palmitoleoyl-[acyl-carrier protein] -> Cis-hexadec-9-enoyl-[acyl-carrier protein] (n-C16:1) + NAD+  (cytosol)
   Genes: E2348C_RS07885
   MetaNetX MNXR97857

34. 3-oxoacyl-[acyl-carrier-protein] synthase (n-C18:1), EC 2.3.1.179
   H+ + Cis-hexadec-9-enoyl-[acyl-carrier protein] (n-C16:1) + Malonyl-[acyl-carrier protein] -> 3-oxo-cis-vacc-11-enoyl-[acyl-carrier protein] + Acyl carrier protein + CO2  (cytosol)
   Genes: E2348C_RS06330
   MetaNetX MNXR94962

35. 3-oxoacyl-[acyl-carrier-protein] reductase (n-C18:1), EC 1.1.1.100
   3-oxo-cis-vacc-11-enoyl-[acyl-carrier protein] + H+ + NADPH -> (R)-3-hydroxy-cis-vacc-11-enoyl-[acyl-carrier protein] + NADP+  (cytosol)
   Genes: fabG [E2348C_RS06320]
   MetaNetX MNXR94949

36. 3-hydroxyacyl-[acyl-carrier-protein] dehydratase (n-C18:1), EC 4.2.1.61
   (R)-3-hydroxy-cis-vacc-11-enoyl-[acyl-carrier protein] -> H2O + Trans-3-cis-11-vacceoyl-[acyl-carrier protein]  (cytosol)
   Genes: E2348C_RS04990 or E2348C_RS00955
   MetaNetX MNXR94884

37. Enoyl-[acyl-carrier-protein] reductase (NADH) (n-C18:1), EC 1.3.1.9
   H+ + NADH + Trans-3-cis-11-vacceoyl-[acyl-carrier protein] -> NAD+ + Cis-octadec-11-enoyl-[acyl-carrier protein] (n-C18:1)  (cytosol)
   Genes: E2348C_RS07885
   MetaNetX MNXR97861

38. Enoyl-[acyl-carrier-protein] reductase (NADPH) (n-C18:1), EC 1.3.1.10
   H+ + NADPH + Trans-3-cis-11-vacceoyl-[acyl-carrier protein] -> NADP+ + Cis-octadec-11-enoyl-[acyl-carrier protein] (n-C18:1)  (cytosol)
   Genes: E2348C_RS07885
   MetaNetX MNXR97862

39. Acyl-[acyl-carrier-protein] synthetase  (n-C16:0), EC 6.2.1.20
   Acyl carrier protein + ATP + Hexadecanoate (n-C16:0) -> AMP + Palmitoyl-ACP (n-C16:0ACP) + Diphosphate  (cytosol)
   Genes: E2348C_RS16665 and E2348C_RS06325
   MetaNetX MNXR95142

40. Fatty-acyl-ACP hydrolase, EC 3.1.2.14
   H2O + Palmitoyl-ACP (n-C16:0ACP) -> Acyl carrier protein + H+ + Hexadecanoate (n-C16:0)  (cytosol)
   Genes: E2348C_RS01785
   MetaNetX MNXR99097

41. Acyl-[acyl-carrier-protein] synthetase  (n-C16:1)
   Acyl carrier protein + ATP + Hexadecenoate (n-C16:1) -> AMP + Cis-hexadec-9-enoyl-[acyl-carrier protein] (n-C16:1) + Diphosphate  (cytosol)
   Genes: E2348C_RS16665 and E2348C_RS06325
   MetaNetX MNXR95143

42. Fatty-acyl-ACP hydrolase, EC 3.1.2.14
   H2O + Cis-hexadec-9-enoyl-[acyl-carrier protein] (n-C16:1) -> Acyl carrier protein + H+ + Hexadecenoate (n-C16:1)  (cytosol)
   Genes: E2348C_RS01785
   MetaNetX MNXR99103

43. Acyl-[acyl-carrier-protein] synthetase  (n-C18:1)
   Acyl carrier protein + ATP + Octadecenoate (n-C18:1) -> AMP + Cis-octadec-11-enoyl-[acyl-carrier protein] (n-C18:1) + Diphosphate  (cytosol)
   Genes: E2348C_RS16665 and E2348C_RS06325
   MetaNetX MNXR95144

44. Acyl-[acyl-carrier-protein] synthetase  (n-C18:0), EC 6.2.1.20
   Acyl carrier protein + ATP + Octadecanoate (n-C18:0) -> AMP + Octadecanoyl-ACP (n-C18:0ACP) + Diphosphate  (cytosol)
   Genes: E2348C_RS16665 and E2348C_RS06325
   MetaNetX MNXR95145

45. Acyl-[acyl-carrier-protein] synthetase  (n-C12:0), EC 6.2.1.
   Acyl carrier protein + ATP + Dodecanoate (n-C12:0) -> AMP + Dodecanoyl-ACP (n-C12:0ACP) + Diphosphate  (cytosol)
   Genes: E2348C_RS16665 and E2348C_RS06325
   MetaNetX MNXR95146

46. Fatty-acyl-ACP hydrolase, EC 3.1.2.21
   Dodecanoyl-ACP (n-C12:0ACP) + H2O -> Acyl carrier protein + Dodecanoate (n-C12:0) + H+  (cytosol)
   Genes: E2348C_RS01785
   MetaNetX MNXR99087

47. Acyl-[acyl-carrier-protein] synthetase  (n-C10:0), EC 6.2.1.20
   Acyl carrier protein + ATP + Decanoate (n-C10:0) -> AMP + Decanoyl-ACP (n-C10:0ACP) + Diphosphate  (cytosol)
   Genes: E2348C_RS16665 and E2348C_RS06325
   MetaNetX MNXR95147

48. Fatty-acyl-ACP hydrolase, EC 3.1.2.21
   Decanoyl-ACP (n-C10:0ACP) + H2O -> Acyl carrier protein + Decanoate (n-C10:0) + H+  (cytosol)
   Genes: E2348C_RS01785
   MetaNetX MNXR99086

49. Enoyl-[acyl-carrier-protein] reductase (NADPH) (n-C16:1), EC 1.3.1.10
   H+ + NADPH + Trans-3-cis-9-palmitoleoyl-[acyl-carrier protein] -> Cis-hexadec-9-enoyl-[acyl-carrier protein] (n-C16:1) + NADP+  (cytosol)
   Genes: E2348C_RS07885
   MetaNetX MNXR97858

50. Fatty-acyl-ACP hydrolase, EC 3.1.2.14
   H2O + Cis-tetradec-7-enoyl-[acyl-carrier protein] (n-C14:1) -> Acyl carrier protein + H+ + Tetradecenoate (n-C14:1)  (cytosol)
   Genes: E2348C_RS01785
   MetaNetX MNXR99093

51. Enoyl-[acyl-carrier-protein] reductase (NADPH) (n-C16:0), EC 1.3.1.10
   H+ + NADPH + Trans-Hexadec-2-enoyl-[acyl-carrier protein] -> NADP+ + Palmitoyl-ACP (n-C16:0ACP)  (cytosol)
   Genes: E2348C_RS07885
   MetaNetX MNXR97856

52. Enoyl-[acyl-carrier-protein] reductase (NADPH) (n-C14:0), EC 2.3.1.86
   H+ + NADPH + Trans-Tetradec-2-enoyl-[acyl-carrier protein] -> Myristoyl-ACP (n-C14:0ACP) + NADP+  (cytosol)
   Genes: E2348C_RS07885
   MetaNetX MNXR97852

53. Enoyl-[acyl-carrier-protein] reductase (NADPH) (n-C12:0), EC 2.3.1.86
   H+ + NADPH + Trans-Dodec-2-enoyl-[acyl-carrier protein] -> Dodecanoyl-ACP (n-C12:0ACP) + NADP+  (cytosol)
   Genes: E2348C_RS07885
   MetaNetX MNXR97848

54. Enoyl-[acyl-carrier-protein] reductase (NADPH) (n-C10:0), EC 2.3.1.86
   H+ + NADPH + Trans-Dec-2-enoyl-[acyl-carrier protein] -> Decanoyl-ACP (n-C10:0ACP) + NADP+  (cytosol)
   Genes: E2348C_RS07885
   MetaNetX MNXR97846

55. Trans-2-decenoyl-ACP isomerase
   Trans-Dec-2-enoyl-[acyl-carrier protein] <-> Cis-dec-3-enoyl-[acyl-carrier protein] (n-C10:1)  (cytosol)
   Genes: E2348C_RS04990
   MetaNetX MNXR104659

56. 3-oxoacyl-[acyl-carrier-protein] synthase (n-C12:1), EC 2.3.1.41
   Cis-dec-3-enoyl-[acyl-carrier protein] (n-C10:1) + H+ + Malonyl-[acyl-carrier protein] -> 3-oxo-cis-dodec-5-enoyl-[acyl-carrier protein] + Acyl carrier protein + CO2  (cytosol)
   Genes: E2348C_RS13190
   MetaNetX MNXR94956

57. 3-oxoacyl-[acyl-carrier-protein] reductase (n-C12:1), EC 1.1.1.100
   3-oxo-cis-dodec-5-enoyl-[acyl-carrier protein] + H+ + NADPH -> (R)-3-hydroxy-cis-dodec-5-enoyl-[acyl-carrier protein] + NADP+  (cytosol)
   Genes: fabG [E2348C_RS06320]
   MetaNetX MNXR94943

58. 3-hydroxyacyl-[acyl-carrier-protein] dehydratase (n-C12:1), EC 4.2.1.61
   (R)-3-hydroxy-cis-dodec-5-enoyl-[acyl-carrier protein] -> H2O + Trans-3-cis-5-dodecenoyl-[acyl-carrier protein]  (cytosol)
   Genes: E2348C_RS00955 or E2348C_RS04990
   MetaNetX MNXR94878

59. Enoyl-[acyl-carrier-protein] reductase (NADH) (n-C12:1), EC 1.3.1.9
   H+ + NADH + Trans-3-cis-5-dodecenoyl-[acyl-carrier protein] -> Cis-dodec-5-enoyl-[acyl-carrier protein] (n-C12:1) + NAD+  (cytosol)
   Genes: E2348C_RS07885
   MetaNetX MNXR97849

60. 3-oxoacyl-[acyl-carrier-protein] synthase (n-C14:1), EC 2.3.1.41
   Cis-dodec-5-enoyl-[acyl-carrier protein] (n-C12:1) + H+ + Malonyl-[acyl-carrier protein] -> 3-oxo-cis-myristol-7-eoyl-[acyl-carrier protein] + Acyl carrier protein + CO2  (cytosol)
   Genes: E2348C_RS13190
   MetaNetX MNXR94958

61. 3-oxoacyl-[acyl-carrier-protein] reductase (n-C14:1), EC 1.1.1.100
   3-oxo-cis-myristol-7-eoyl-[acyl-carrier protein] + H+ + NADPH -> (R)-3-hydroxy-cis-myristol-7-eoyl-[acyl-carrier protein] + NADP+  (cytosol)
   Genes: fabG [E2348C_RS06320]
   MetaNetX MNXR94945

62. 3-hydroxyacyl-[acyl-carrier-protein] dehydratase (n-C14:1), EC 4.2.1.61
   (R)-3-hydroxy-cis-myristol-7-eoyl-[acyl-carrier protein] -> H2O + Trans-3-cis-7-myristoleoyl-[acyl-carrier protein]  (cytosol)
   Genes: E2348C_RS04990 or E2348C_RS00955
   MetaNetX MNXR94880

63. Enoyl-[acyl-carrier-protein] reductase (NADPH) (n-C14:1), EC 1.3.1.10
   H+ + NADPH + Trans-3-cis-7-myristoleoyl-[acyl-carrier protein] -> NADP+ + Cis-tetradec-7-enoyl-[acyl-carrier protein] (n-C14:1)  (cytosol)
   Genes: E2348C_RS07885
   MetaNetX MNXR97854

64. Enoyl-[acyl-carrier-protein] reductase (NADH) (n-C14:1), EC 1.3.1.9
   H+ + NADH + Trans-3-cis-7-myristoleoyl-[acyl-carrier protein] -> NAD+ + Cis-tetradec-7-enoyl-[acyl-carrier protein] (n-C14:1)  (cytosol)
   Genes: E2348C_RS07885
   MetaNetX MNXR97853

65. Enoyl-[acyl-carrier-protein] reductase (NADPH) (n-C12:1), EC 1.3.1.10
   H+ + NADPH + Trans-3-cis-5-dodecenoyl-[acyl-carrier protein] -> Cis-dodec-5-enoyl-[acyl-carrier protein] (n-C12:1) + NADP+  (cytosol)
   Genes: E2348C_RS07885
   MetaNetX MNXR97850

66. Fatty-acyl-ACP hydrolase, EC 3.1.2.21
   H2O + Octanoyl-ACP (n-C8:0ACP) -> Acyl carrier protein + H+ + Octanoate (n-C8:0)  (cytosol)
   Genes: E2348C_RS01785
   MetaNetX MNXR99125

67. 3-oxoacyl-[acyl-carrier-protein] reductase (n-C4:0), EC 1.1.1.100
   Acetoacetyl-ACP + H+ + NADPH <-> (3R)-3-Hydroxyacyl-[acyl-carrier protein] + NADP+  (cytosol)
   Genes: fabG [E2348C_RS06320]
   MetaNetX MNXR94950

68. 3-hydroxyacyl-[acyl-carrier-protein] dehydratase (n-C4:0), EC 4.2.1.58
   (3R)-3-Hydroxyacyl-[acyl-carrier protein] -> But-2-enoyl-[acyl-carrier protein] + H2O  (cytosol)
   Genes: E2348C_RS04990 or E2348C_RS00955
   MetaNetX MNXR94885

69. Enoyl-[acyl-carrier-protein] reductase (NADH) (n-C4:0), EC 2.3.1.-
   But-2-enoyl-[acyl-carrier protein] + H+ + NADH -> Butyryl-ACP (n-C4:0ACP) + NAD+  (cytosol)
   Genes: E2348C_RS07885
   MetaNetX MNXR97863

70. 3-oxoacyl-[acyl-carrier-protein] synthase (n-C6:0), EC 2.3.1.86
   Butyryl-ACP (n-C4:0ACP) + H+ + Malonyl-[acyl-carrier protein] -> 3-Oxohexanoyl-[acyl-carrier protein] + Acyl carrier protein + CO2  (cytosol)
   Genes: E2348C_RS06330 or E2348C_RS13190
   MetaNetX MNXR94963

71. 3-oxoacyl-[acyl-carrier-protein] reductase (n-C6:0), EC 2.3.1.86, 2.3.1.-, 2.3.1.85, 1.1.1.100
   3-Oxohexanoyl-[acyl-carrier protein] + H+ + NADPH <-> (R)-3-Hydroxyhexanoyl-[acyl-carrier protein] + NADP+  (cytosol)
   Genes: fabG [E2348C_RS06320]
   KEGG R04953; MetaNetX MNXR94952

72. 3-hydroxyacyl-[acyl-carrier-protein] dehydratase (n-C6:0), EC 2.3.1.85, 4.2.1.58, 2.3.1.86, 4.2.1.59, 2.3.1.-
   (R)-3-Hydroxyhexanoyl-[acyl-carrier protein] -> H2O + Trans-Hex-2-enoyl-[acyl-carrier protein]  (cytosol)
   Genes: E2348C_RS04990 or E2348C_RS00955
   KEGG R04954; MetaNetX MNXR94887

73. Enoyl-[acyl-carrier-protein] reductase (NADH) (n-C6:0), EC 2.3.1.-
   H+ + NADH + Trans-Hex-2-enoyl-[acyl-carrier protein] -> Hexanoyl-ACP (n-C6:0ACP) + NAD+  (cytosol)
   Genes: E2348C_RS07885
   MetaNetX MNXR97865

74. 3-oxoacyl-[acyl-carrier-protein] synthase (n-C8:0), EC 2.3.1.86
   H+ + Hexanoyl-ACP (n-C6:0ACP) + Malonyl-[acyl-carrier protein] -> 3-Oxooctanoyl-[acyl-carrier protein] + Acyl carrier protein + CO2  (cytosol)
   Genes: E2348C_RS13190 or E2348C_RS06330
   MetaNetX MNXR94964

75. 3-oxoacyl-[acyl-carrier-protein] reductase (n-C8:0), EC 2.3.1.86, 2.3.1.-, 2.3.1.85, 1.1.1.100
   3-Oxooctanoyl-[acyl-carrier protein] + H+ + NADPH <-> (R)-3-Hydroxyoctanoyl-[acyl-carrier protein] + NADP+  (cytosol)
   Genes: fabG [E2348C_RS06320]
   KEGG R04536; MetaNetX MNXR94953

76. 3-hydroxyacyl-[acyl-carrier-protein] dehydratase (n-C8:0), EC 2.3.1.85, 4.2.1.58, 2.3.1.86, 4.2.1.61, 4.2.1.59, 2.3.1.-
   (R)-3-Hydroxyoctanoyl-[acyl-carrier protein] -> H2O + Trans-Oct-2-enoyl-[acyl-carrier protein]  (cytosol)
   Genes: E2348C_RS04990 or E2348C_RS00955
   KEGG R04537; MetaNetX MNXR94888

77. Enoyl-[acyl-carrier-protein] reductase (NADH) (n-C8:0), EC 2.3.1.-
   H+ + NADH + Trans-Oct-2-enoyl-[acyl-carrier protein] -> NAD+ + Octanoyl-ACP (n-C8:0ACP)  (cytosol)
   Genes: E2348C_RS07885
   MetaNetX MNXR97867

78. Enoyl-[acyl-carrier-protein] reductase (NADPH) (n-C8:0), EC 2.3.1.86
   H+ + NADPH + Trans-Oct-2-enoyl-[acyl-carrier protein] -> NADP+ + Octanoyl-ACP (n-C8:0ACP)  (cytosol)
   Genes: E2348C_RS07885
   MetaNetX MNXR97868

79. Enoyl-[acyl-carrier-protein] reductase (NADPH) (n-C6:0), EC 2.3.1.86
   H+ + NADPH + Trans-Hex-2-enoyl-[acyl-carrier protein] -> Hexanoyl-ACP (n-C6:0ACP) + NADP+  (cytosol)
   Genes: E2348C_RS07885
   MetaNetX MNXR97866

80. Enoyl-[acyl-carrier-protein] reductase (NADPH) (n-C4:0), EC 2.3.1.86
   But-2-enoyl-[acyl-carrier protein] + H+ + NADPH -> Butyryl-ACP (n-C4:0ACP) + NADP+  (cytosol)
   Genes: E2348C_RS07885
   MetaNetX MNXR97864

81. D-alanine-D-alanine ligase (reversible), EC 6.3.2.4
   2 D-Alanine + ATP <-> ADP + D-Alanyl-D-alanine + H+ + Phosphate  (cytosol)
   Genes: E2348C_RS01670 or ddl [E2348C_RS00500]
   Rhea 11226, 11224; KEGG R01150; MetaNetX MNXR95678

82. UDP-N-acetylmuramoyl-L-alanyl-D-glutamyl-meso-2,6-diaminopimeloyl-D-alanyl-D-alanine synthetase, EC 6.3.2.10
   D-Alanyl-D-alanine + ATP + UDP-N-acetylmuramoyl-L-alanyl-D-gamma-glutamyl-meso-2,6-diaminopimelate -> ADP + H+ + Phosphate + UDP-N-acetylmuramoyl-L-alanyl-D-glutamyl-meso-2,6-diaminopimeloyl-D-alanyl-D-alanine  (cytosol)
   Genes: E2348C_RS00470
   MetaNetX MNXR105094

83. Phospho-N-acetylmuramoyl-pentapeptide-transferase (meso-2,6-diaminopimelate), EC 2.7.8.13
   Undecaprenyl phosphate + UDP-N-acetylmuramoyl-L-alanyl-D-glutamyl-meso-2,6-diaminopimeloyl-D-alanyl-D-alanine -> Undecaprenyl-diphospho-N-acetylmuramoyl-L-alanyl-D-glutamyl-meso-2,6-diaminopimeloyl-D-alanyl-D-alanine + UMP  (cytosol)
   Genes: E2348C_RS00475
   MetaNetX MNXR102373

84. UDP-N-acetylglucosamine-N-acetylmuramyl-(pentapeptide)pyrophosphoryl-undecaprenol N-acetylglucosamine transferase, EC 2.4.1.227
   UDP-N-acetyl-D-glucosamine + Undecaprenyl-diphospho-N-acetylmuramoyl-L-alanyl-D-glutamyl-meso-2,6-diaminopimeloyl-D-alanyl-D-alanine -> H+ + Undecaprenyl-diphospho-N-acetylmuramoyl-(N-acetylglucosamine)-L-ala-D-glu-meso-2,6-diaminopimeloyl-D-ala-D-ala + UDP  (cytosol)
   Genes: E2348C_RS00490
   Rhea 31228, 31227; KEGG R05032, R06174; MetaNetX MNXR139325

85. Fatty-acid-CoA ligase (decanoate transport via vectoral Co-A coupling)
   ATP [cytosol] + CoA [cytosol] + Decanoate (n-C10:0) [periplasm] + H+ [periplasm] -> AMP [cytosol] + Decanoyl-CoA (n-C10:0CoA) [cytosol] + H+ [cytosol] + Diphosphate [cytosol]
   Genes: E2348C_RS10300 or E2348C_RS09550
   MetaNetX MNXR99142

86. Fatty-acid-CoA thioesterase (decanoate), EC 3.1.2.2
   Decanoyl-CoA (n-C10:0CoA) + H2O -> CoA + Decanoate (n-C10:0) + H+  (cytosol)
   Genes: E2348C_RS02030
   MetaNetX MNXR99127

87. Fatty-acid-CoA ligase (dodecanoate transport via vectoral Co-A coupling)
   ATP [cytosol] + CoA [cytosol] + Dodecanoate (n-C12:0) [periplasm] + H+ [periplasm] -> AMP [cytosol] + Dodecanoyl-CoA (n-C12:0CoA) [cytosol] + H+ [cytosol] + Diphosphate [cytosol]
   Genes: E2348C_RS09550 or E2348C_RS10300
   MetaNetX MNXR99144

88. Fatty-acid-CoA thioesterase (dodecanoate), EC 3.1.2.2
   Dodecanoyl-CoA (n-C12:0CoA) + H2O -> CoA + Dodecanoate (n-C12:0) + H+  (cytosol)
   Genes: E2348C_RS02030
   MetaNetX MNXR99128

89. Fatty-acid-CoA ligase (tetradecanoate transport via vectoral Co-A coupling)
   ATP [cytosol] + CoA [cytosol] + H+ [periplasm] + Tetradecanoate (n-C14:0) [periplasm] -> AMP [cytosol] + H+ [cytosol] + Diphosphate [cytosol] + Tetradecanoyl-CoA (n-C14:0CoA) [cytosol]
   Genes: E2348C_RS09550 or E2348C_RS10300
   MetaNetX MNXR99147

90. Fatty-acid-CoA thioesterase (tetradecanoate), EC 3.1.2.2
   H2O + Tetradecanoyl-CoA (n-C14:0CoA) -> CoA + H+ + Tetradecanoate (n-C14:0)  (cytosol)
   Genes: E2348C_RS02030
   MetaNetX MNXR99129

91. Fatty-acid-CoA ligase (tetradecenoate transport via vectoral Co-A coupling)
   ATP [cytosol] + CoA [cytosol] + H+ [periplasm] + Tetradecenoate (n-C14:1) [periplasm] -> AMP [cytosol] + H+ [cytosol] + Diphosphate [cytosol] + Tetradecenoyl-CoA (n-C14:1CoA) [cytosol]
   Genes: E2348C_RS09550 or E2348C_RS10300
   MetaNetX MNXR99149

92. Fatty-acid-CoA thioesterase (tetradecenoate)
   H2O + Tetradecenoyl-CoA (n-C14:1CoA) -> CoA + H+ + Tetradecenoate (n-C14:1)  (cytosol)
   Genes: E2348C_RS02030
   MetaNetX MNXR99130

93. Fatty-acid-CoA ligase (hexadecanoate transport via vectoral Co-A coupling)
   ATP [cytosol] + CoA [cytosol] + H+ [periplasm] + Hexadecanoate (n-C16:0) [periplasm] -> AMP [cytosol] + H+ [cytosol] + Palmitoyl-CoA (n-C16:0CoA) [cytosol] + Diphosphate [cytosol]
   Genes: E2348C_RS09550 or E2348C_RS10300
   Rhea 51716, 51719; MetaNetX MNXR99155

94. Fatty-acid-CoA thioesterase (hexadecanoate), EC 3.1.2.22, 3.1.2.2
   H2O + Palmitoyl-CoA (n-C16:0CoA) -> CoA + H+ + Hexadecanoate (n-C16:0)  (cytosol)
   Genes: E2348C_RS02030
   Rhea 16648, 16645; KEGG R01274; MetaNetX MNXR99131

95. Fatty-acid-CoA ligase (hexadecenoate transport via vectoral Co-A coupling)
   ATP [cytosol] + CoA [cytosol] + H+ [periplasm] + Hexadecenoate (n-C16:1) [periplasm] -> AMP [cytosol] + H+ [cytosol] + Hexadecenoyl-CoA (n-C16:1CoA) [cytosol] + Diphosphate [cytosol]
   Genes: E2348C_RS10300 or E2348C_RS09550
   MetaNetX MNXR99158

96. Fatty-acid-CoA thioesterase (hexadecenoate)
   H2O + Hexadecenoyl-CoA (n-C16:1CoA) -> CoA + H+ + Hexadecenoate (n-C16:1)  (cytosol)
   Genes: E2348C_RS02030
   MetaNetX MNXR99132

97. Fatty-acid-CoA ligase (octadecanoate transport via vectoral Co-A coupling)
   ATP [cytosol] + CoA [cytosol] + H+ [periplasm] + Octadecanoate (n-C18:0) [periplasm] -> AMP [cytosol] + H+ [cytosol] + Diphosphate [cytosol] + Stearoyl-CoA (n-C18:0CoA) [cytosol]
   Genes: E2348C_RS09550 or E2348C_RS10300
   Rhea 51723, 51720; MetaNetX MNXR99167

98. Fatty-acid-CoA thioesterase (octadecanoate), EC 3.1.2.2
   H2O + Stearoyl-CoA (n-C18:0CoA) -> CoA + H+ + Octadecanoate (n-C18:0)  (cytosol)
   Genes: E2348C_RS02030
   Rhea 30142, 30140; KEGG R08174; MetaNetX MNXR99133

99. Fatty-acid-CoA ligase (octadecenoate transport via vectoral Co-A coupling)
   ATP [cytosol] + CoA [cytosol] + H+ [periplasm] + Octadecenoate (n-C18:1) [periplasm] -> AMP [cytosol] + H+ [cytosol] + Octadecenoyl-CoA (n-C18:1CoA) [cytosol] + Diphosphate [cytosol]
   Genes: E2348C_RS10300 or E2348C_RS09550
   MetaNetX MNXR99173

100. Fatty-acid-CoA thioesterase (octadecenoate)
   H2O + Octadecenoyl-CoA (n-C18:1CoA) -> CoA + H+ + Octadecenoate (n-C18:1)  (cytosol)
   Genes: E2348C_RS02030
   MetaNetX MNXR99134

101. Glucosamine-1-phosphate N-acetyltransferase, EC 2.3.1.4, 2.3.1.157
   Acetyl-CoA + D-Glucosamine 1-phosphate -> N-Acetyl-D-glucosamine 1-phosphate + CoA + H+  (cytosol)
   Genes: E2348C_RS21655
   MetaNetX MNXR99841

102. UDP-N-acetylglucosamine diphosphorylase, EC 2.7.7.23
   N-Acetyl-D-glucosamine 1-phosphate + H+ + UTP -> Diphosphate + UDP-N-acetyl-D-glucosamine  (cytosol)
   Genes: E2348C_RS21655
   MetaNetX MNXR105033

103. UDP-N-acetylglucosamine:undecaprenylphosphate N-acetylglucosamine -1-phosphate transferase
   UDP-N-acetyl-D-glucosamine + Undecaprenyl phosphate -> UMP + Undecaprenyl diphospho N-acetyl-glucosamine  (cytosol)
   Genes: E2348C_RS21910
   MetaNetX MNXR95251

104. UDP-N-acetyl-D-mannosaminuronic acid transferase, EC 2.4.1.180
   UDP-N-acetyl-D-mannosaminouronate + Undecaprenyl diphospho N-acetyl-glucosamine -> H+ + UDP + Undecaprenyl-diphospho-N-acetylglucosamine-N-acetylmannosaminuronate  (cytosol)
   Genes: E2348C_RS21965
   Rhea 28367, 28369; KEGG R04477; MetaNetX MNXR95274

105. DTDP-N-4-acetamido-4,6-dideoxy-D-galactose transferase, EC 2.4.1.325
   DTDP-4-acetamido-4,6-dideoxy-D-galactose + Undecaprenyl-diphospho-N-acetylglucosamine-N-acetylmannosaminuronate -> DTDP + H+ + Undecaprenyl-diphospho N-acetylglucosamine-N-acetylmannosaminuronate-N-acetamido-4,6-dideoxy-D-galactose  (cytosol)
   Genes: E2348C_RS21955
   MetaNetX MNXR95151

106. UDP-N-acetylglucosamine 2-epimerase, EC 5.1.3.14
   UDP-N-acetyl-D-glucosamine <-> UDP-N-acetyl-D-mannosamine  (cytosol)
   Genes: E2348C_RS21920
   Rhea 17214, 17215; KEGG R00420; MetaNetX MNXR141025

107. UDP-N-acetyl-D-mannosamine oxidoreductase, EC 1.1.1.336
   H2O + 2 NAD+ + UDP-N-acetyl-D-mannosamine -> 3 H+ + 2 NADH + UDP-N-acetyl-D-mannosaminouronate  (cytosol)
   Genes: wecC [E2348C_RS21925]
   Rhea 25782, 25780; KEGG R03317; MetaNetX MNXR141283

108. UDP-N-acetylglucosamine 1-carboxyvinyltransferase, EC 2.5.1.7
   Phosphoenolpyruvate + UDP-N-acetyl-D-glucosamine -> Phosphate + UDP-N-acetyl-3-O-(1-carboxyvinyl)-D-glucosamine  (cytosol)
   Genes: E2348C_RS18610
   Rhea 18681, 18682; KEGG R00660; MetaNetX MNXR105032

109. UDP-N-acetylenolpyruvoylglucosamine reductase, EC 1.3.1.98
   H+ + NADPH + UDP-N-acetyl-3-O-(1-carboxyvinyl)-D-glucosamine -> NADP+ + UDP-N-acetylmuramate  (cytosol)
   Genes: E2348C_RS23025
   Rhea 12251, 12250; KEGG R03192; MetaNetX MNXR141027

110. UDP-N-acetylmuramoyl-L-alanine synthetase, EC 6.3.2.8
   L-Alanine + ATP + UDP-N-acetylmuramate -> ADP + H+ + Phosphate + UDP-N-acetylmuramoyl-L-alanine  (cytosol)
   Genes: E2348C_RS00495
   Rhea 23372, 23374; KEGG R03193; MetaNetX MNXR141024

111. UDP-N-acetylmuramoyl-L-alanyl-D-glutamate synthetase, EC 6.3.2.9
   ATP + D-Glutamate + UDP-N-acetylmuramoyl-L-alanine -> ADP + H+ + Phosphate + UDP-N-acetylmuramoyl-L-alanyl-D-glutamate  (cytosol)
   Genes: murD [E2348C_RS00480]
   Rhea 16430, 16429; KEGG R02783; MetaNetX MNXR105038

112. UDP-N-acetylmuramoyl-L-alanyl-D-glutamyl-meso-2,6-diaminopimelate synthetase, EC 6.3.2.13
   Meso-2,6-Diaminoheptanedioate + ATP + UDP-N-acetylmuramoyl-L-alanyl-D-glutamate -> ADP + H+ + Phosphate + UDP-N-acetylmuramoyl-L-alanyl-D-gamma-glutamyl-meso-2,6-diaminopimelate  (cytosol)
   Genes: E2348C_RS00465
   MetaNetX MNXR105013

113. Glucose-1-phosphate thymidylyltransferase, EC 2.7.7.24
   DTTP + D-Glucose 1-phosphate + H+ -> DTDPglucose + Diphosphate  (cytosol)
   Genes: E2348C_RS21935
   Rhea 15226, 15227; KEGG R02328; MetaNetX MNXR99846

114. DTDPglucose 4,6-dehydratase, EC 4.2.1.46
   DTDPglucose -> DTDP-4-dehydro-6-deoxy-D-glucose + H2O  (cytosol)
   Genes: E2348C_RS21930
   Rhea 17221, 17222; KEGG R06513; MetaNetX MNXR104761

115. DTDP-4-amino-4,6-dideoxy-D-glucose transaminase, EC 2.6.1.59
   DTDP-4-dehydro-6-deoxy-D-glucose + L-Glutamate -> 2-Oxoglutarate + DTDP-4-amino-4,6-dideoxy-D-galactose  (cytosol)
   Genes: E2348C_RS21945
   Rhea 28633, 28632; KEGG R04438; MetaNetX MNXR104758

116. DTDP-4-amino-4,6-dideoxy-D-glucose acetyltransferase, EC 2.3.1.210
   Acetyl-CoA + DTDP-4-amino-4,6-dideoxy-D-galactose -> CoA + DTDP-4-acetamido-4,6-dideoxy-D-galactose + H+  (cytosol)
   Genes: E2348C_RS21940
   Rhea 34445, 34443; KEGG R10142; MetaNetX MNXR104757

117. Glutamate racemase, EC 5.1.1.3
   D-Glutamate <-> L-Glutamate  (cytosol)
   Genes: E2348C_RS23000
   Rhea 12813, 12814; KEGG R00260; MetaNetX MNXR100288

118. Glutamine-fructose-6-phosphate transaminase, EC 2.6.1.16
   D-Fructose 6-phosphate + L-Glutamine -> D-Glucosamine 6-phosphate + L-Glutamate  (cytosol)
   Genes: E2348C_RS21650
   MetaNetX MNXR100107

119. Phosphoglucosamine mutase, EC 5.4.2.10
   D-Glucosamine 1-phosphate <-> D-Glucosamine 6-phosphate  (cytosol)
   Genes: E2348C_RS18545
   Rhea 23427, 23425; KEGG R02060; MetaNetX MNXR102526

120. UTP-glucose-1-phosphate uridylyltransferase (irreversible), EC 2.7.7.9, 2.7.7.64
   D-Glucose 1-phosphate + H+ + UTP -> Diphosphate + UDPglucose  (cytosol)
   Genes: E2348C_RS07255
   Rhea 19889, 19892; KEGG R00289; MetaNetX MNXR143121

121. UDPglucose 6-dehydrogenase, EC 1.1.1.22
   H2O + 2 NAD+ + UDPglucose -> 3 H+ + 2 NADH + UDP-D-glucuronate  (cytosol)
   Genes: E2348C_RS11625
   Rhea 23598, 23599; KEGG R00286; MetaNetX MNXR141783

122. Myo-inositol 1-phosphatase, EC 3.1.3.25
   H2O + 1D-myo-Inositol 1-phosphate -> Myo-Inositol + Phosphate  (cytosol)
   Genes: E2348C_RS15085
   Rhea 27670, 27671; KEGG R01185; MetaNetX MNXR101570

123. Undecaprenyl-diphosphatase
   H2O + Undecaprenyl diphosphate -> H+ + Phosphate + Undecaprenyl phosphate  (cytosol)
   Genes: E2348C_RS04240 or E2348C_RS07820 or E2348C_RS17985
   Rhea 17069, 17070; MetaNetX MNXR105042

124. Undecaprenyl phosphate 4-amino-4-deoxy L-arabinose synthase
   Undecaprenyl phosphate + Uridine 5''-diphospho-{beta}-4-deoxy-4-amino-L-arabinose -> Undecaprenyl phosphate-4-amino-4-deoxy-L-arabinose + UDP  (cytosol)
   Genes: E2348C_RS12855
   MetaNetX MNXR105134

125. Undecaprenyl-diphosphatase (periplasm)
   H2O + Undecaprenyl diphosphate -> H+ + Phosphate + Undecaprenyl phosphate  (periplasm)
   Genes: E2348C_RS07820 or E2348C_RS17985 or E2348C_RS04240
   Rhea 17069, 17070; MetaNetX MNXR105042

126. GDP-4-dehydro-6-deoxy-D-mannose epimerase, EC 5
   GDP-4-dehydro-6-deoxy-D-mannose -> GDP-4-oxo-L-fucose  (cytosol)
   Genes: E2348C_RS11670
   MetaNetX MNXR100087

127. GDP-4-oxo-L-fucose reductase, EC 1.1.1.271
   GDP-4-oxo-L-fucose + H+ + NADPH -> GDP-L-fucose + NADP+  (cytosol)
   Genes: E2348C_RS11670
   MetaNetX MNXR100393

128. GDP-mannose mannosyl hydrolase
   GDP-D-mannose + H2O -> GDP + H+ + D-Mannose  (cytosol)
   Genes: E2348C_RS11665
   Rhea 28102, 28104; MetaNetX MNXR100091

129. GDP-mannose phyrophosphatase, EC 3.6.1.-, 3.6.1.21
   GDP-D-mannose + H2O -> GMP + 2 H+ + D-Mannose 1-phosphate  (cytosol)
   Genes: E2348C_RS14470
   Rhea 27981, 27980; KEGG R00881; MetaNetX MNXR100092

130. Mannose-1-phosphate guanylyltransferase (GDP), EC 2.7.7.22
   GDP + H+ + D-Mannose 1-phosphate -> GDP-D-mannose + Phosphate  (cytosol)
   Genes: E2348C_RS11730
   Rhea 12906, 12908; KEGG R00883; MetaNetX MNXR101376

131. GDP-D-mannose dehydratase, EC 4.2.1.47
   GDP-D-mannose -> GDP-4-dehydro-6-deoxy-D-mannose + H2O  (cytosol)
   Genes: E2348C_RS11750
   Rhea 23823, 23822; KEGG R00888; MetaNetX MNXR100377

Genes: E2348C_RS07885, E2348C_RS02030, E2348C_RS10300, E2348C_RS09550, E2348C_RS04990, E2348C_RS00955, E2348C_RS21955, E2348C_RS21910, fabG, E2348C_RS13190, E2348C_RS21965, E2348C_RS16665, E2348C_RS06325, E2348C_RS06330, E2348C_RS01670, ddl, E2348C_RS01785, E2348C_RS21655, E2348C_RS21935, E2348C_RS23000, E2348C_RS11670, E2348C_RS11665, E2348C_RS14470, E2348C_RS21650, E2348C_RS11750, E2348C_RS07255, E2348C_RS15085, E2348C_RS11730, E2348C_RS00475, E2348C_RS18545, E2348C_RS21940, E2348C_RS21945, E2348C_RS21930, E2348C_RS00490, E2348C_RS04240, E2348C_RS07820, E2348C_RS17985, E2348C_RS00465, wecC, E2348C_RS21920, E2348C_RS18610, murD, E2348C_RS00495, E2348C_RS23025, E2348C_RS11625, E2348C_RS00470, E2348C_RS12855

Subsystem: Cell Envelope Biosynthesis